RNA-Containing-Cytidine (cpd36062) in ModelSEED biochemistry

formula C14H18N3O17P3R3, charge -3; SMILES *OP(=O)([O-])OC[C@H]1O[C@@H](n2ccc(N)nc2=O)[C@H](O)[C@@H]1OP(=O)([O-])OC[C@H]1O[C@@H](*)[C@H](O)[C@@H]1OP(=O)([O-])O*

Synonyms: an [RNA] containing cytidine

MetaCyc RNA-Containing-Cytidine

Consumed in:
- H2O + RNA-Containing-Cytidine <=> H+ + 5Prime-OH-Terminated-RNAs + RNA-3prime-Cytidine-3prime-P (rxn40793, EC 3.1.27.5)
- RNA-Containing-Cytidine <=> 5Prime-OH-Terminated-RNAs + RNA-3-Cytidine-23-Cyclophosphate (rxn46586)